EC 2.3.1.12: dihydrolipoyllysine-residue acetyltransferase (BRENDA) (part 1 of 3)
Reaction: acetyl-CoA + enzyme N6-(dihydrolipoyl)lysine = CoA + enzyme N6-(S-acetyldihydrolipoyl)lysine
Class: Transferases > Acyltransferases > Transferring groups other than aminoacyl groups
Synonyms: acetyltransferase, lipoate, DHLTA, dihydrolipoamide acetyltransferase, dihydrolipoate acetyltransferase, dihydrolipoic transacetylase, dihydrolipoyl acetyl transferase, dihydrolipoyl acetyltransferase, dihydrolipoyl acetyltransferase component E2, dihydrolipoyl acetyltransferase E2p, dihydrolipoyl transacetylase, dihydrolipoyllysine-residue acetyltransferase component of pyruvate dehydrogenase complex, mitochondrial, DLAT, E2, E2p, hE2, Lat1, lipoate acetyltransferase, lipoate transacetylase, lipoic acetyltransferase, lipoic acid acetyltransferase, lipoic transacetylase, lipoylacetyltransferase, More, myelin-proteolipid O-palmitoyltransferase, palmitoyl-CoA:myelin-proteolipid O-palmitoyltransferase, pyruvate dehydrogenase complex component E2, pyruvate dehydrogenase complex component E2p, pyruvate dehydrogenase complex dihydrolipoamide acetyltransferase component, thioltransacetylase A, transacetylase X
BRENDA pathways: acetyl CoA biosynthesis
KEGG pathways: Glycolysis / Gluconeogenesis; Pyruvate metabolism
MetaCyc pathways: pyruvate decarboxylation to acetyl CoA I

Protein in Escherichia coli: studied in [De Kok 1985, Graupe 1982, Danson 1979, Guest 1984, Ali 1990, Guest 1985, Packman 1984, Danson 1981, Bleile 1979, Fuller 1979, Reed 1975, Schwartz 1969, Schwartz 1968, Henney 1967, Willms 1967, Schulze 1991, Wei 2003]; various wild-type and mutant strains [Guest 1980]; K-12, wild-type and mutant strains [Bisswanger 1973]; K-12 [Vogel 1971]; wild-type and mutants [Schulze 1992]; aceF (P06959) [Chandrasekhar 2013, Wang 2014, Arjunan 2014]
Natural substrates and products in Escherichia coli: dihydrolipoamide + acetyl-CoA -> S-acetyldihydrolipoamide + CoA [De Kok 1985, Graupe 1982, Guest 1980, Danson 1979, Guest 1984, Ali 1990, Guest 1985, Packman 1984, Danson 1981, Bleile 1979, Fuller 1979, Reed 1975, Bisswanger 1973, Vogel 1971, Schwartz 1969, Schwartz 1968, Henney 1967, Willms 1967, Schulze 1991, Schulze 1992]; acetyl-CoA + enzyme N6-(dihydrolipoyl)lysine -> CoA + enzyme N6-(S-acetyldihydrolipoyl)lysine [Chandrasekhar 2013, Arjunan 2014]; acetyl-CoA + enzyme N6-(dihydrolipoyl)lysine <=> CoA + enzyme N6-(S-acetyldihydrolipoyl)lysine [Wang 2014]
Substrates and products in Escherichia coli: acetyl-CoA + enzyme N6-(dihydrolipoyl)lysine -> CoA + enzyme N6-(S-acetyldihydrolipoyl)lysine (reductive acetylation of the enzyme) [Wei 2003]; CoA + enzyme N6-(S-acetyldihydrolipoyl)lysine <=> acetyl-CoA + enzyme N6-(dihydrolipoyl)lysine [Wang 2014]
Cofactors in Escherichia coli: thiamine diphosphate [Wang 2014]
Metals and ions in Escherichia coli: Mg2+ [Wei 2003]
Inhibitors (-) in Escherichia coli: N-Acetylimidazole (modifies tyrosyl residues and dissociates the enzyme into subunits) [Schwartz 1969]; Iodine (complete inactivation at 2.5 mol iodine per mol of subunit) [Schwartz 1968]
KM in Escherichia coli: 4.2 mM for dihydrolipoamide [Bisswanger 1973]
Specific activity in Escherichia coli: specific activities in various wild-type and mutant strains [Guest 1980]; specific activity after growth on various carbon sources [Bisswanger 1973]; 47.1 µmol/min/mg (catalytic domain) [Schulze 1991]; 34.1 µmol/min/mg (purified 1-lip E2) [Wei 2003]
Post-translational modification in Escherichia coli: lipoprotein (3 lipoyl domains) [Ali 1990]; lipoprotein (3 lipoyl domains separated by regions rich in alanine and proline) [Guest 1985, Packman 1984]; lipoprotein [Bleile 1979, Fuller 1979]; lipoprotein (1 molecule lipoic acid per polypeptide chain) [Henney 1967]
Variants in Escherichia coli: K244Q (unlipoylatable domain) [Ali 1990]; K191E (the mutant shows 50% activity compared to the wild type enzyme) [Chandrasekhar 2013]; K191R (the mutant shows 79% activity compared to the wild type enzyme) [Chandrasekhar 2013]; R129A (the mutant shows 34% activity compared to the wild type enzyme) [Chandrasekhar 2013]; R129E (the mutant shows 3.0% activity compared to the wild type enzyme) [Chandrasekhar 2013]; R129K (the mutant shows 77% activity compared to the wild type enzyme) [Chandrasekhar 2013]; R130A (the mutant shows wild type activity) [Chandrasekhar 2013]; R130E (the mutant shows 57% activity compared to the wild type enzyme) [Chandrasekhar 2013]; R150A (the mutant shows 8.0% activity compared to the wild type enzyme) [Chandrasekhar 2013]; R150E (the mutant shows 2.4% activity compared to the wild type enzyme) [Chandrasekhar 2013]; R150K (the mutant shows 5.0% activity compared to the wild type enzyme) [Chandrasekhar 2013]; R153E (the mutant shows 60% activity compared to the wild type enzyme) [Chandrasekhar 2013]; R153K (the mutant shows 83% activity compared to the wild type enzyme) [Chandrasekhar 2013]; R161A (the mutant shows 65% activity compared to the wild type enzyme) [Chandrasekhar 2013]; R161E (the mutant shows 84% activity compared to the wild type enzyme) [Chandrasekhar 2013]; R202E (the mutant shows 10% activity compared to the wild type enzyme) [Chandrasekhar 2013]; R202K (the mutant shows 86% activity compared to the wild type enzyme) [Chandrasekhar 2013]; H602C (inactive) [Wang 2014]
Subunits in Escherichia coli: polymer (22 or 24 subunits) [Danson 1979]; polymer (24 * 65959, calculation from nucleotide sequence) [Guest 1984]; polymer (domain structure) [Ali 1990]; polymer [Bleile 1979]; polymer (24 identical subunits, data from crystallographic, biochemical and electron microscopic methods) [Fuller 1979]; dimer (multimer formation is probably lost by loss of a small segment during genetic rearrangement) [Bisswanger 1973]; polymer (24 * 40000, linked by noncovalent bonds) [Schwartz 1969]; polymer (24 * 36000, linked by noncovalent bonds) [Henney 1967]; dimer (2 * 36000, in the presence of dilute acetic acid) [Willms 1967]; polymer (24 subunits) [Schulze 1991]; x * 45953, recombinant 1-lip E2, mass spectrometry, x * 8982, recombinant unacetylated hybrid lipoyl domain, mass spectrometry, x * 9019, recombinant fully acetylated hybrid lipoyl domain, mass spectrometry [Wei 2003]; x * 65959, calculated from amino acid sequence [Chandrasekhar 2013, Arjunan 2014]; x * 30028, catalytic domain, calculated from amino acid sequence [Wang 2014]; x * 30030, catalytic domain, FT mass spectrometry [Wang 2014]; trimer (x-ray crystallography) [Wang 2014]
Molecular weight in Escherichia coli: 65959 Da (24 * 65959, calculation from nucleotide sequence) [Guest 1984]; 65960 Da (calculation from nucleotide sequence) [Guest 1984]; molecular weight of lipolyl domains [Ali 1990, Packman 1984]; 83000 Da (wild-type enzyme, SDS-PAGE) [Guest 1985]; 80000 Da (SDS-PAGE) [Packman 1984]; 81000 Da (SDS-PAGE, gel filtration) [Danson 1981]; molecular weight of proteolytic fragments [Bleile 1979, Schulze 1991]; 60100-64500 Da (sedimentation equilibrium, depending on buffer) [Bleile 1979]; 78000 Da (SDS-PAGE) [Bleile 1979]; 1548000 Da (native enzyme) [Bleile 1979]; 864000 Da (crystallization experiments) [Fuller 1979]; molecular weight of E2 complexed with E1 or E3 [Reed 1975]; 150000 Da (no component of pyruvate dehydrogenase complex, sucrose density gradient centrifugation) [Bisswanger 1973]; 80000 Da (SDS-PAGE and calculated from amino acid sequence) [Vogel 1971]; 40000 Da (24 * 40000, linked by noncovalent bonds) [Schwartz 1969]; 36000 Da (24 * 36000, linked by noncovalent bonds) [Henney 1967]; 1000000 Da (sedimentation equilibrium centrifugation) [Henney 1967]; 36000 Da (2 * 36000, in the presence of dilute acetic acid) [Willms 1967]; 1470000 Da (sedimentation equilibrium experiments in 0.83 M acetic and and 0.005 M sodium chloride) [Willms 1967]; 670000 Da (gel filtration) [Schulze 1991]; 8982 Da (x * 45953, recombinant 1-lip E2, mass spectrometry, x * 8982, recombinant unacetylated hybrid lipoyl domain, mass spectrometry, x * 9019, recombinant fully acetylated hybrid lipoyl domain, mass spectrometry) [Wei 2003]; 9019 Da (x * 45953, recombinant 1-lip E2, mass spectrometry, x * 8982, recombinant unacetylated hybrid lipoyl domain, mass spectrometry, x * 9019, recombinant fully acetylated hybrid lipoyl domain, mass spectrometry) [Wei 2003]; 45953 Da (x * 45953, recombinant 1-lip E2, mass spectrometry, x * 8982, recombinant unacetylated hybrid lipoyl domain, mass spectrometry, x * 9019, recombinant fully acetylated hybrid lipoyl domain, mass spectrometry) [Wei 2003]; 65959 Da (x * 65959, calculated from amino acid sequence) [Chandrasekhar 2013, Arjunan 2014]; 30028 Da (x * 30028, catalytic domain, calculated from amino acid sequence) [Wang 2014]; 30030 Da (x * 30030, catalytic domain, FT mass spectrometry) [Wang 2014]
pH optimum in Escherichia coli: 8 (assay at) [Wei 2003]
Temperature optimum in Escherichia coli: 25 °C (assay at) [Wei 2003]
pH stability in Escherichia coli: 3-11 (isolated E. coli lipoyl domains stay soluble in this range) [Ali 1990]
Thermal stability in Escherichia coli: 70 °C (1 h stable, isolated lipoyl domains) [Ali 1990]
Crystal structure in Escherichia coli: E2-E3 subcomplex of pyruvate dehydrogenase, E2: EC 2.3.1.12, E3: EC 1.8.1.4, various crystallization conditions [Fuller 1979]; His9-tagged catalytic domain, hanging drop vapor diffusion method, using 0.2 M potassium thiocyanate and 20% (w/v) polyethylene glycol 3350 [Wang 2014]; E1p-E2p didomain subcomplex, sitting drop vapor diffusion method, using 20% (w/v) PEG 3350, 0.2% (w/v) NaN3, and 0.2 M ammonium tartrate dibasic buffer (pH 6.35) [Arjunan 2014]
Cloning in Escherichia coli: wild-type and mutants [Schulze 1992]; functional overexpression of the enzyme E2 with a single hybrid lipoyl domain per subunit, i.e. 1-lip E2, in strain JRG1342 and BL21(DE3), overexpression of the isolated hybrid lipoyl domain in strain JM 101 [Wei 2003]; expressed in Escherichia coli BL21(DE3) cells [Chandrasekhar 2013, Wang 2014]; expressed in Escherichia coli AG1 cells [Arjunan 2014]
Purification in Escherichia coli: E1-E2 complex [Graupe 1982]; pyruvate dehydrogenase complex, stoichiometry E1:E2:E3 is 1.56:1:0.89 [Danson 1979]; isolation of lipoyl domains [Ali 1990, Packman 1984]; wild-type and mutants with deletions of lipolyl domains [Guest 1985]; pyruvate dehydrogenase complex and tryptic fragments of E2 [Bleile 1979]; pure [Vogel 1971]; fusion protein of 6 amino acids form beta-galactosidase, the apa-4 region and the catalytic domain of E2 [Schulze 1991]; recombinant 1-lip E2 and recombinant hybrid lipoyl domain by ammonium sulfate fractionation, ion exchange and hydrophobic interaction chromatography [Wei 2003]; nickel affinity column chromatography [Chandrasekhar 2013]; nickel affinity resin column chromatography, Superdex G75 gel filtration, and G3000SW TSK gel filtration [Wang 2014]
Renaturation in Escherichia coli: reconstitution of E1 with E2-E3 complex with a stoichiometry of E1:E2:E3 of 2:1:1 [Graupe 1982]; reconstitution of pyruvate dehydrogenase complex, maximum activity is produced when transacetylase accommodates 12 pyruvate dehydrogenase dimers and 6 flavoprotein dimers [Reed 1975]; reconstitution of pyruvate dehydrogenase complex, stoichiometry pyruvate dehydrogenase:transacetylase:flavoprotein is 1:0.35:0.4 [Schwartz 1969]; treatment with dilute acetic acid solution results in dissociation into inactive subunits with MW 70000, removal of the acid results in restoration of enzymatic activity [Willms 1967]; reconstitution of the active multienzyme complex with recombinant components [Wei 2003]
Names used in Escherichia coli: dihydrolipoamide acetyltransferase [Wei 2003, Chandrasekhar 2013, Wang 2014]; E2 [Wei 2003]; the enzyme is a subunit of the pyruvate dehydrogenase multienzyme complex [Wei 2003]; pyruvate dehydrogenase complex component E2 [Chandrasekhar 2013]; pyruvate dehydrogenase complex component E2p [Wang 2014, Arjunan 2014]; dihydrolipoyl acetyltransferase [Arjunan 2014]

Protein in Homo sapiens: studied in [Thekkumkara 1987, Jackson 1998, McCartney 1997, Yang 1997, Hiromasa 2003, Roche 2004, Tuganova 2007, Hiromasa 2006, Korotchkina 2008, Hiromasa 2008, Green 2008, Brautigam 2009, Chen 2016]; enzyme forms the core of the pyruvate dehydrogenase multienzyme complex [Roche 2003]; DLAT (P10515) [Smolle 2006, Yu 2008]
Natural substrates and products in Homo sapiens: dihydrolipoamide + acetyl-CoA -> S-acetyldihydrolipoamide + CoA [Thekkumkara 1987, Jackson 1998, McCartney 1997, Yang 1997]; the enzyme mediates Ca2+-activation of isozymes 1 of pyruvate dehydrogenase phosphatase by 10fold, and enhances the accessibility of the E1 substrate for the regulatory enzymes, and mediate feedback effector control by NADH and acetyl-CoA, and modifies the allosteric control, mechanism, overview [Roche 2003]; the enzyme E2 has an enormous impact on pyruvate dehydrogenase kinase PDK phosphorylation of the pyruvate dehydrogenase E1 component by acting as a mobile binding framework and in facilitating and mediating regulation of PDK activity, isozyme PDK2 interacts very weakly with L2 domain of E2, but much tighter with the recombinant dimeric glutathione S-transferase-L2 domain fusion protein, importance of bifunctional binding, interaction of PDK2 with the lipoyl domains L1 and L2 of E2, and the E3-binding protein L3, overview [Hiromasa 2003]; E2 plays a central role in organization, integrated chemical reactions, and regulation of the multienzyme complex, overview, binding and activation of regulatory enzyme pyruvate dehydrogenase kinase isozymes PDK1-4, the enzyme mediates Ca2+-activation of isozymes of pyruvate dehydrogenase phosphatase severalfold, and enhances the accessibility of the E1 substrate for the regulatory enzymes, and mediate feedback effector control by NADH and acetyl-CoA, and modifies the allosteric control, mechanism, overview [Roche 2004]; in human pyruvate dehydrogenase complex the pyruvate dehydrogenase (E1) is bound to the E1-binding domain of dihydrolipoamide acetyltransferase (E2) [Korotchkina 2008]; acetyl-CoA + enzyme N6-(dihydrolipoyl)lysine -> CoA + enzyme N6-(S-acetyldihydrolipoyl)lysine [Chen 2016]
Substrates and products in Homo sapiens: interactions are different with the different isoforms of the regulatory enzymes of the multienzyme complex, signal mechanism for stimulation, overview, enzyme forms the core of the pyruvate dehydrogenase multienzyme complex, the flexibly held outer domains of the enzyme show dynamic, E2 is responsible for effector-modified interactions with the complex' regulatory enzymes pyruvate dehydrogenase kinase PDK and pyruvate dehydrogenase phosphatase PDP, which exist in different isoforms, overview [Roche 2003]; the overall complex reaction is irreversible [Roche 2004]
Metals and ions in Homo sapiens: Mg2+ [Roche 2003, Roche 2004]; K+ (association of the pyruvate dehydrogenase kinase2 and GST-L2 (glutathione-S-transferase fused to the inner lipoyl domain (L2) of dihydrolipoyl acetyltransferase (E2)) dimers is enhanced by K+) [Hiromasa 2008]; phosphate (phosphate has a pronounced effect in increasing ligand interference with pyruvate dehydrogenase kinase2 and GST-L2 (glutathione-S-transferase fused to the inner lipoyl domain (L2) of dihydrolipoyl acetyltransferase (E2))) [Hiromasa 2008]
Inhibitors (-) in Homo sapiens: guanidine hydrochloride (50% inhibition at 0.3 M, complete inhibition at 0.7-1 M) [McCartney 1997]; starvation inhibits the overall complex reaction [Roche 2004]
KM in Homo sapiens: complex component interactions among each other and with regulatory enzyme pyruvate dehydrogenase kinase isozyme 2, overview, dissociation constants of interaction of L2 and recombinant GST-L2 with PDK isozyme 2, reduced PDK2 binding to E2-E1, reversible bifunctional binding to L2 with the mandatory singly held transition fits the proposed 'hand-over-hand' movement of a kinase dimer to access E1 without dissociating from the complex [Hiromasa 2003]; binding constants of multienzyme complex components and regulatory enzymes, overview [Roche 2004]
Specific activity in Homo sapiens: 19.4 µmol/min/mg [Yang 1997]
Function in Homo sapiens: physiological function (in human pyruvate dehydrogenase complex the pyruvate dehydrogenase (E1) is bound to the E1-binding domain of dihydrolipoamide acetyltransferase (E2). K276 of hE2 is involved in the interaction with pyruvate dehydrogenase) [Korotchkina 2008]; physiological function (structural comparison by cryo-electronmicroscopy of the human full-length and truncated dihydrolipoyl acetyltransferase cores reveal flexible linkers emanating from the edges of trimers of the internal catalytic domains. Using the secondary structure constraints revealed the 8 A cryo-electronmicroscopy and the prokaryotic truncated dihydrolipoyl acetyltransferase atomic structure as a template, a pseudo atomic model of human truncated dihydrolipoyl acetyltransferase is derived. The active sites are conserved between the truncated prokaryotic and human enzyme. Marked structural differences are apparent in the hairpin domain and in the N-terminal helix connected to the flexible linker) [Yu 2008]; malfunction (Nov3r a lipoyl group-binding site inhibitor (related trifluoro-2-hydroxy-2-menthylpropionate compound) prevents pyruvate dehydrogenase kinase2 and GST-L2 (glutathione-S-transferase fused to the inner lipoyl domain (L2) of dihydrolipoyl acetyltransferase) binding and dissect the effects of Nov3r binding at the lipoyl group binding site on PDHK2 binding of other ligands) [Hiromasa 2008]; physiological function (uing an in vitro reconstituted pyruvate dehydrogenase complex densitometry, isothermal titration calorimetry, and analytical ultracentrifugation evidence are provided that there are 40 copies of dihydrolipoyl transacetylase (E2p) and 20 copies of dihydrolipoamide dehydrogenase-binding protein (E3BP), in the E2p/E3BP core. The overall maximal stoichiometry of this in vitro assembled pyruvate dehydrogenase complex for dihydrolipoyl transacetylase: dihydrolipoamide dehydrogenase-binding protein: dihydrolipoamide dehydrogenase is 40:20:40:20) [Brautigam 2009]; metabolism (the enzyme is a mitochondrial complement component 1, q subcomponent binding protein-binding protein) [Chen 2016]
Localisation in Homo sapiens: mitochondrion [Roche 2003, Roche 2004, Chen 2016]
Source tissue in Homo sapiens: liver [Thekkumkara 1987]; HEK-293T cell [Chen 2016]
Post-translational modification in Homo sapiens: lipoprotein (2 lipoyl domains) [Yang 1997]
Variants in Homo sapiens: F231A (ability to be post-translationally lipoylated remains) [Jackson 1998]; I229A (ability to be post-translationally lipoylated remains) [Jackson 1998]; I229A/F231A (ability to be post-translationally lipoylated remains, far-UV CD spectrum differs from wild-type enzyme) [Jackson 1998]; L189A (ability to be post-translationally lipoylated remains) [Jackson 1998]; M194A (ability to be post-translationally lipoylated remains) [Jackson 1998]; M197A (ability to be post-translationally lipoylated remains) [Jackson 1998]; V188A (ability to be post-translationally lipoylated remains, far-UV CD spectrum differs from wild-type enzyme) [Jackson 1998]; E182A (binding of mutant L2 domain to pyruvate dehydrogenase phosphatase isozyme 1 is hindered) [Roche 2004]; E182Q (binding of mutant L2 domain to pyruvate dehydrogenase phosphatase isozyme 1 is hindered) [Roche 2004]; construction of diverse L2 domain mutants, e.g. substitutions of A172, D173, Leu140, Glu162, Glu181, and Glu179 highly reduce binding of L2 domain to pyruvate dehydrogenase phosphatase isozyme 1 [Roche 2004]; V180S/E181L (binding of mutant L2 domain to pyruvate dehydrogenase phosphatase isozyme 1 is hindered) [Roche 2004]; A174S (mutation in the inner lipoyl-bearing domain (L2), pyruvate dehydrogenase kinase 2 binding: 69%) [Tuganova 2007]; D164A (mutation in the inner lipoyl-bearing domain (L2), pyruvate dehydrogenase kinase 2 binding: 55%) [Tuganova 2007]; D172A (mutation in the inner lipoyl-bearing domain (L2), pyruvate dehydrogenase kinase 2 binding: 66%) [Tuganova 2007]; E162A (mutation in the inner lipoyl-bearing domain (L2), pyruvate dehydrogenase kinase 2 binding: 93%) [Tuganova 2007]; E179A (mutation in the inner lipoyl-bearing domain (L2), pyruvate dehydrogenase kinase 2 binding: 28%) [Tuganova 2007]; E182A (mutation in the inner lipoyl-bearing domain (L2), pyruvate dehydrogenase kinase 2 binding: 100%) [Tuganova 2007]; E183A (mutation in the inner lipoyl-bearing domain (L2), pyruvate dehydrogenase kinase 2 binding: 98%) [Tuganova 2007]; I176A (mutation in the inner lipoyl-bearing domain (L2), pyruvate dehydrogenase kinase 2 binding: not measurable) [Tuganova 2007]; K173A (mutation in the inner lipoyl-bearing domain (L2), pyruvate dehydrogenase kinase 2 binding: not measurable) [Tuganova 2007]; L140A (mutation in the inner lipoyl-bearing domain (L2), pyruvate dehydrogenase kinase 2 binding: not measurable) [Tuganova 2007]; R196A (mutation in the inner lipoyl-bearing domain (L2), pyruvate dehydrogenase kinase 2 binding: 79%) [Tuganova 2007]
Variants in Homo sapiens: K276A (mutant shows negligible binding to human pyruvate dehydrogenase with 86fold higher KD compared to wild-type) [Korotchkina 2008]; R297A (mutant is found to have KD 6.8fold higher than that for the wild-type, indicating a possible involvement of this residue in the interaction with human pyruvate dehydrogenase, but not with the C-terminal residue of beta-subunit) [Korotchkina 2008]; a truncated version of dihydrolipoyl acetyltransferase is created lacking the N-terminal 319 amino acids [Yu 2008]
Subunits in Homo sapiens: trimer (3 * 82000, gel filtration, trimeric form occurs in solutions with 4 M guanidine hydrochloride) [McCartney 1997]; polymer (60 * 42000, SDS-PAGE) [Yang 1997]; the enzyme forms the core unit E2, consisting of 4 domains in 60mer, a trimer of 3 20mers, of the pyruvate dehydrogenase multienzyme complex binding the other components, i.e. pyruvate decarboxylase and dihydrolipoyl dehydrogenase, tightly at its innerlipoyl or N-terminal lipoyl domain, respectively, composition overview [Roche 2003]; dimer (60mer, analytical ultracentrifugation) [Hiromasa 2003]; E2 is composed of 4 domains including the innerlipoyl domain L2 important for binding of E1 [Hiromasa 2003]; enzyme is a 60mer, E2 domain structure: 4 domains, i.e. L1, L2, B, and I domain, connected by linker oligomers, overview, overall multienzyme complex organization, overview [Roche 2004]; evidence for a novel subunit organization in which dihydrolipoamide dehydrogenase E3 and E3BP form subcomplexes with a 1:2 stoichiometry implying the existence of a network of dihydrolipoamide dehydrogenase cross-bridges linking pairs of E3-binding proteins across the surface of the dihydrolipoamide acetyltransferase E2 core assembly. One of the E3-binding protein lipoyl domains docks into the dihydrolipoamide dehydrogenase E3 active site [Smolle 2006]; dimer (GST-L2, glutathione-S-transferase fused to the inner lipoyl domain (L2) of dihydrolipoyl acetyltransferase exists as a dimer) [Hiromasa 2008]
Molecular weight in Homo sapiens: 82000 Da (3 * 82000, gel filtration, trimeric form occurs in solutions with 4 M guanidine hydrochloride) [McCartney 1997]; 200000 Da (at 1.8 - 2.8 M guanidine hydrochloride, complex dissociates at higher guanidine hydrochloride levels to a monomeric form with MW 82000) [McCartney 1997]; 42000 Da (60 * 42000, SDS-PAGE) [Yang 1997]
Crystal structure in Homo sapiens: crystal structure of pyruvate dehydrogenase kinase 2 bound to the inner lipoyl-bearing domain of dihydrolipoamide transacetylase is determined. Crystal structure reveals a pyruvate dehydrogenase kinase 2 dimer complexed with two inner lipoyl-bearing domains of dihydrolipoamide transacetylase. Comparison with apo-pyruvate dehydrogenase kinase 2 shows that dihydrolipoamide transacetylase binding causes rearrangements in PDHK2 structure that affect the dihydrolipoamidetransacetylase- and pyruvate dehydrogenase-binding sites [Green 2008]
Cloning in Homo sapiens: expression of the enzymes' L2 domain as GST-fusion protein [Hiromasa 2003]; expressed in Escherichia coli [Tuganova 2007, Yu 2008]; a recombinant fragment hL2S (containing the second lipoyl domain (L2), second hinge region, E1-binding domain (S) and third hinge region of hE2, residues 128330) is overexpressed in Escherichia coli [Korotchkina 2008]; inner lipoyl domain (L2) of dihydrolipoyl acetyltransferase is expressed as a GST fusion protein [Hiromasa 2008]; the inner lipoyl-bearing domain of dihydrolipoamide transacetylase is expressed as a GST fusion protein in Escherichia coli [Green 2008]
Purification in Homo sapiens: highly [Yang 1997]; purification of the multienzyme complex [Roche 2003]; using Ni-nitrilotriacetate-agarose affinity chromatography [Korotchkina 2008]; using a sephacryl S-400 HR column [Yu 2008]
Renaturation in Homo sapiens: treatment with guanidine hydrochloride and its subsequent removal results in refolding [McCartney 1997]
Names used in Homo sapiens: dihydrolipoyl acetyl transferase [Roche 2003]; E2 [Roche 2003, Hiromasa 2003, Roche 2004]; the enzyme forms the core unit E2 of the pyruvate dehydrogenase multienzyme complex binding the other components, i.e. pyruvate decarboxylase E1 and dihydrolipoyl dehydrogenase E3, tightly at its innerlipoyl or N-terminal lipoyl domain, respectively, composition overview [Roche 2003, Hiromasa 2003]; dihydrolipoyl acetyltransferase [Hiromasa 2003, Roche 2004, Korotchkina 2008, Yu 2008, Green 2008]; the enzyme is a subunit of the pyruvate dehydrogenase multienzyme complex, the enzyme forms the core unit E2 of the pyruvate dehydrogenase multienzyme complex binding the other components, i.e. pyruvate decarboxylase E1 and dihydrolipoyl dehydrogenase E3, tightly at its innerlipoyl or N-terminal lipoyl domain, respectively, composition overview [Roche 2004]; dihydrolipoyl transacetylase [Tuganova 2007]; dihydrolipoyl acetyltransferase component E2 [Hiromasa 2006]; dihydrolipoamide acetyltransferase [Smolle 2006]; hE2 [Korotchkina 2008]; dihydrolipoyl acetyltransferase (glutathione-S-transferase fused to the inner lipoyl domain is used) [Hiromasa 2008]; dihydrolipoyl transacetylase (is part of the human pyruvate dehydrogenase complex) [Brautigam 2009]; E2p [Brautigam 2009]; dihydrolipoyllysine-residue acetyltransferase component of pyruvate dehydrogenase complex, mitochondrial [Chen 2016]; DLAT [Chen 2016]

References:
[De Kok 1985] De Kok, A.; Westphal, A.H. Hybrid pyruvate dehydrogenase complexes reconstituted from components of the complexes from Escherichia coli and Azotobacter vinelandii (1985), Eur. J. Biochem., 152, 35-41.
[Graupe 1982] Graupe, K.; Abusaud, M.; Karfunkel, H.; Bisswanger, H. Reassociation of the pyruvate dehydrogenase complex from Escherichia coli: Kinetic measurements and binding studies by resonance energy transfer (1982), Biochemistry, 21, 1386-1394.
[Guest 1980] Guest, J.R.; Stephens, P.E. Molecular cloning of the pyruvate dehydrogenase complex genes of Escherichia coli (1980), J. Gen. Microbiol., 121, 277-292.
[Danson 1979] Danson, M.J.; Hale, G.; Johnson, P.; Perham, R.N. Molecular weight and symmetry of the pyruvate dehydrogenase multienzyme complex of Escherichia coli (1979), J. Mol. Biol., 129, 603-617.
[Guest 1984] Guest, J.R.; Darlison, M.G.; Spencer, M.E.; Stephens, P.E. Cloning and sequence analysis of the pyruvate and 2-oxoglutarate dehydrogenase complex genes of Escherichia coli (1984), Biochem. Soc. Trans., 12, 220-223.
[Ali 1990] Ali, S.T.; Guest, J.R. Isolation and characterization of lipoylated and unlipoylated domains of the E2p subunit of the pyruvate dehydrogenase complex of Escherichia coli (1990), Biochem. J., 271, 139-145.
[Thekkumkara 1987] Thekkumkara, T.J.; Jesse, B.W.; Ho, L.; Raefsky, C.; Pepin, R.A.; Javed, A.A.; Pons, G.; Patel, M.S. Isolation of a cDNA clone for the dihydrolipoamide acetyltransferase component of the human liver pyruvate dehydrogenase complex (1987), Biochem. Biophys. Res. Commun., 145, 903-907.
[Guest 1985] Guest, J.R.; Lewis, H.M.; Graham, L.D.; Packman, L.C.; Perham, R.N. Genetic reconstruction and functional analysis of the repeating lipoyl domains in the pyruvate dehydrogenase multienzyme complex of Escherichia coli (1985), J. Mol. Biol., 185, 743-754.
[Packman 1984] Packman, L.C.; Hale, G.; Perham, R.N. Repeating functional domains in the pyruvate dehydrogenase multienzyme complex of Escherichia coli (1984), EMBO J., 3, 1315-1319.
[Danson 1981] Danson, M.J.; Porteous, C.E. Pyruvate dehydrogenase multienzyme complex of Escherichia coli: determination of the Mr of the lipoate acetyltransferase component (1981), FEBS Lett., 133, 112-114.
[Bleile 1979] Bleile, D.M.; Munk, P.; Oliver, R.M.; Reed, L.J. Subunit structure of dihydrolipoyl transacetylase component of pyruvate dehydrogenase complex from Escherichia coli (1979), Proc. Natl. Acad. Sci. USA, 76, 4385-4389.
[Fuller 1979] Fuller, C.C.; Reed, L.J.; Oliver, R.M.; Hackert, M.L. Crystallization of a dihydrolipoyl transacetylase - dihydrolipoyl dehydrogenase subcomplex and its implications regarding the subunit structure of the pyruvate dehydrogenase complex from Escherichia coli (1979), Biochem. Biophys. Res. Commun., 90, 431-438.
[Reed 1975] Reed, L.J.; Pettit, F.H.; Eley, M.H.; Hamilton, L.; Collins, J.H.; Oliver, R.M. Reconstitution of the Escherichia coli pyruvate dehydrogenase complex (1975), Proc. Natl. Acad. Sci. USA, 72, 3068-3072.
[Bisswanger 1973] Bisswanger, H.; Henning, U. A new dihydrolipoamide transacetylase in Escherichia coli K12 (1973), Biochim. Biophys. Acta, 321, 143-148.
[Vogel 1971] Vogel, O.; Beikirch, H.; Muller, H.; Henning, U. The subunit structure of the Escherichia coli K-12 pyruvate dehydrogenase complex. The dihydrolipoamide transacetylase component (1971), Eur. J. Biochem., 20, 169-178.
[Schwartz 1969] Schwartz, E.R.; Reed, L.J. alpha-Keto acid dehydrogenase complexes. XII. Effects of acetylation on the activity and structure of the dihydrolipoyl transacetylase of Escherichia coli (1969), J. Biol. Chem., 244, 6074-6079.
[Schwartz 1968] Schwartz, E.; Reed, L.J. alpha-Keto acid dehydrogenase complexes. IX. Effects of iodination of the tyrosyl residues on the properties of the dihydrolipoyl transacetylase of Escherichia coli (1968), J. Biol. Chem., 243, 639-643.
[Henney 1967] Henney, H.R.; Willms, C.R.; Muramatsu, T.; Mukherjee, B.B.; Reed, L.J. alpha-Keto acid dehydrogenase complexes. VII. Isolation and partial characterization of the polypeptide chains in the dihydrolipoyl transacetylase of Escherichia coli (1967), J. Biol. Chem., 242, 898-901.
[Willms 1967] Willms, C.R.; Oliver, R.M.; Henney, H.R.; Mukherjee, B.B.; Reed, L.J. alpha-Keto acid dehydrogenase complexes. VI. Dissociation and reconstitution of the dihydrolipoyl transacetylase of Escherichia coli (1967), J. Biol. Chem., 242, 889-897.
[Jackson 1998] Jackson, J.C.; Vinluan, C.C.; Dragland, C.J.; Sundararajan, V.; Yan, B.; Gounarides, J.S.; Nirmala, N.R.; Topiol, S.; Ramage, P.; Blume, J.E.; Aicher, T.D.; Bell, P.A.; Mann, W.R. Heterologously expressed inner lipoyl domain of dihydrolipoyl acetyltransferase inhibits ATP-dependent inactivation of pyruvate dehydrogenase complex, Identification of important amino acid residues (1998), Biochem. J., 334, 703-711.
[McCartney 1997] McCartney, R.G.; Sanderson, S.J.; Lindsay, J.G. Refolding and reconstitution studies on the transacetylase-protein X (E2/X) subcomplex of the mammalian pyruvate dehydrogenase complex: Evidence for specific binding of the dihydrolipoamide dehydrogenase component to sites on reassembled E2 (1997), Biochemistry, 36, 6819-6826.
[Schulze 1991] Schulze, E.; Westphal, A.H.; Obmolova, G.; Mattevi, A.; Hol, W.G.; de Kok, A. The catalytic domain of the dihydrolipoyl transacetylase component of the pyruvate dehydrogenase complex from Azotobacter vinelandii and Escherichia coli. Expression, purification, properties and preliminary X-ray analysis (1991), Eur. J. Biochem., 201, 561-568.
[Schulze 1992] Schulze, E.; Westphal, A.H.; Veenhuis, M.; de Kok, A. Purification and cellular localization of wild type and mutated dihydrolipoyltransacetylases from Azotobacter vinelandii and Escherichia coli expressed in E. coli (1992), Biochim. Biophys. Acta, 1120, 87-96.
[Yang 1997] Yang, D.; Song, J.; Wagenknecht, T.; Roche, T.E. Assembly and full functionality of recombinantly expressed dihydrolipoyl acetyltransferase component of the human pyruvate dehydrogenase complex (1997), J. Biol. Chem., 272, 6361-6369.
[Roche 2003] Roche, T.E.; Hiromasa, Y.; Turkan, A.; Gong, X.; Peng, T.; Yan, X.; Kasten, S.A.; Bao, H.; Dong, J. Essential roles of lipoyl domains in the activated function and control of pyruvate dehydrogenase kinases and phosphatase isoform 1 (2003), Eur. J. Biochem., 270, 1050-1056.
[Hiromasa 2003] Hiromasa, Y.; Roche, T.E. Facilitated interaction between the pyruvate dehydrogenase kinase isoform 2 and the dihydrolipoyl acetyltransferase (2003), J. Biol. Chem., 278, 33681-33693.
[Roche 2004] Roche, T.E.; Hiromasa, Y.; Turkan, A.; Gong, X.; Peng, T.; Yan, X.; Kasten, S.A.; Bao, H.; Dong, J. Central organization of mammalian pyruvate dehydrogenase (PD) complex and lipoyl domain-mediated activated function and control of PD kinases and phosphatase 1 (2004), Oxid. Stress Dis., 11, 363-386.
[Wei 2003] Wei, W.; Li, H.; Nemeria, N.; Jordan, F. Expression and purification of the dihydrolipoamide acetyltransferase and dihydrolipoamide dehydrogenase subunits of the Escherichia coli pyruvate dehydrogenase multienzyme complex: a mass spectrometric assay for reductive acetylation of dihydrolipoamide acetyltransferase (2003), Protein Expr. Purif., 28, 140-150.
[Tuganova 2007] Tuganova, A.; Klyuyeva, A.; Popov, K.M. Recognition of the inner lipoyl-bearing domain of dihydrolipoyl transacetylase and of the blood glucose-lowering compound AZD7545 by pyruvate dehydrogenase kinase 2 (2007), Biochemistry, 46, 8592-8602.
[Hiromasa 2006] Hiromasa, Y.; Hu, L.; Roche, T.E. Ligand-induced effects on pyruvate dehydrogenase kinase isoform 2 (2006), J. Biol. Chem., 281, 12568-12579.
[Smolle 2006] Smolle, M.; Prior, A.E.; Brown, A.E.; Cooper, A.; Byron, O.; Lindsay, J.G. A new level of architectural complexity in the human pyruvate dehydrogenase complex (2006), J. Biol. Chem., 281, 19772-19780.
[Korotchkina 2008] Korotchkina, L.G.; Patel, M.S. Binding of pyruvate dehydrogenase to the core of the human pyruvate dehydrogenase complex (2008), FEBS Lett., 582, 468-472.
[Yu 2008] Yu, X.; Hiromasa, Y.; Tsen, H.; Stoops, J.K.; Roche, T.E.; Zhou, Z.H. Structures of the human pyruvate dehydrogenase complex cores: a highly conserved catalytic center with flexible N-terminal domains (2008), Structure, 16, 104-114.
[Hiromasa 2008] Hiromasa, Y.; Yan, X.; Roche, T.E. Specific ion influences on self-association of pyruvate dehydrogenase kinase isoform 2 (PDHK2), binding of PDHK2 to the L2 lipoyl domain, and effects of the lipoyl group-binding site inhibitor, Nov3r (2008), Biochemistry, 47, 2312-2324.
[Green 2008] Green, T.; Grigorian, A.; Klyuyeva, A.; Tuganova, A.; Luo, M.; Popov, K. Structural and functional insights into the molecular mechanisms responsible for the regulation of pyruvate dehydrogenase kinase 2 (2008), J. Biol. Chem., 283, 15789-15798.
[Brautigam 2009] Brautigam, C.A.; Wynn, R.M.; Chuang, J.L.; Chuang, D.T. Subunit and catalytic component stoichiometries of an in vitro reconstituted human pyruvate dehydrogenase complex (2009), J. Biol. Chem., 284, 13086-13098.
[Chandrasekhar 2013] Chandrasekhar, K.; Wang, J.; Arjunan, P.; Sax, M.; Park, Y.H.; Nemeria, N.S.; Kumaran, S.; Song, J.; Jordan, F.; Furey, W. Insight to the interaction of the dihydrolipoamide acetyltransferase (E2) core with the peripheral components in the Escherichia coli pyruvate dehydrogenase complex via multifaceted structural approaches (2013), J. Biol. Chem., 288, 15402-15417.
[Chen 2016] Chen, R.; Xiao, M.; Gao, H.; Chen, Y.; Li, Y.; Liu, Y.; Zhang, N. Identification of a novel mitochondrial interacting protein of C1QBP using subcellular fractionation coupled with CoIP-MS (2016), Anal. Bioanal. Chem., 408, 1557-1564.
[Wang 2014] Wang, J.; Nemeria, N.S.; Chandrasekhar, K.; Kumaran, S.; Arjunan, P.; Reynolds, S.; Calero, G.; Brukh, R.; Kakalis, L.; Furey, W.; Jordan, F. Structure and function of the catalytic domain of the dihydrolipoyl acetyltransferase component in Escherichia coli pyruvate dehydrogenase complex (2014), J. Biol. Chem., 289, 15215-15230.
[Arjunan 2014] Arjunan, P.; Wang, J.; Nemeria, N.S.; Reynolds, S.; Brown, I.; Chandrasekhar, K.; Calero, G.; Jordan, F.; Furey, W. Novel binding motif and new flexibility revealed by structural analyses of a pyruvate dehydrogenase-dihydrolipoyl acetyltransferase subcomplex from the Escherichia coli pyruvate dehydrogenase multienzyme complex (2014), J. Biol. Chem., 289, 30161-30176.